Pathway: hydrogen sulfide biosynthesis
Organism: Brucella melitensis biotype 2 (strain ATCC 23457)

Class: Sulfur metabolism

Sub-pathway: sulfite from sulfate
Step 1 of 3: Sulfate adenylyltransferase subunit 2, gene cysD (BMEA_A0201), UniProt C0RGP5, EC 2.7.7.4
  sulfate + ATP + H(+) = adenosine 5'-phosphosulfate + diphosphate [RHEA:18133]
  Function: With CysN forms the ATP sulfurylase (ATPS) that catalyzes the adenylation of sulfate producing adenosine 5'-phosphosulfate (APS) and diphosphate, the first enzymatic step in sulfur assimilation pathway. APS synthesis involves the formation of a high-energy phosphoric-sulfuric acid anhydride bond driven by GTP hydrolysis by CysN coupled to ATP hydrolysis by CysD.
  Evidence for the pathway: by sequence model
